Diethylhexyl Phthalate
Pimephales promelas, Comparative Toxicogenomics Database, MeSH D004051

Diethylhexyl Phthalate results in increased expression of mRNA:
- CYP1A1, GSTA.1, INSR, LDLR, RBP4 (PMID 30619083)
- CYP3A4, FSHB (PMID 22277248)

Diethylhexyl Phthalate results in decreased expression of mRNA:
- AR, IFIT1, IRF7, RSAD2 (PMID 30619083)

Interactions in context:
- [bisphenol A co-treated with 4-nonylphenol co-treated with Diethylhexyl Phthalate] affects the expression of ANGPTL3 mRNA (PMID 30619083)
- [bisphenol A co-treated with 4-nonylphenol co-treated with Diethylhexyl Phthalate] affects the expression of APOA4B.1 mRNA (PMID 30619083)
- [bisphenol A co-treated with 4-nonylphenol co-treated with Diethylhexyl Phthalate] affects the expression of APPB mRNA (PMID 30619083)
- [bisphenol A co-treated with 4-nonylphenol co-treated with Diethylhexyl Phthalate] results in decreased expression of AR mRNA (PMID 30619083)
- [bisphenol A co-treated with 4-nonylphenol co-treated with Diethylhexyl Phthalate] affects the expression of C3 mRNA (PMID 30619083)
- [bisphenol A co-treated with 4-nonylphenol co-treated with Diethylhexyl Phthalate] results in increased expression of CYP1A1 mRNA (PMID 30619083)
- [bisphenol A co-treated with 4-nonylphenol co-treated with Diethylhexyl Phthalate] results in decreased expression of CYP27B1 mRNA (PMID 30619083)
- [Diethylhexyl Phthalate co-treated with Linuron] results in increased expression of CYP3A4 mRNA (PMID 22277248)
- [bisphenol A co-treated with 4-nonylphenol co-treated with Diethylhexyl Phthalate] affects the expression of CYTB mRNA (PMID 30619083)
- [bisphenol A co-treated with 4-nonylphenol co-treated with Diethylhexyl Phthalate] affects the expression of DAZL mRNA (PMID 30619083)
- [bisphenol A co-treated with 4-nonylphenol co-treated with Diethylhexyl Phthalate] affects the expression of DRC7 mRNA (PMID 30619083)
- [bisphenol A co-treated with 4-nonylphenol co-treated with Diethylhexyl Phthalate] affects the expression of FMO5 mRNA (PMID 30619083)
- Linuron promotes the reaction [Diethylhexyl Phthalate results in increased expression of FSHB mRNA] (PMID 22277248)
- [bisphenol A co-treated with 4-nonylphenol co-treated with Diethylhexyl Phthalate] results in increased expression of GSTA.1 mRNA (PMID 30619083)
- [bisphenol A co-treated with 4-nonylphenol co-treated with Diethylhexyl Phthalate] affects the expression of HSP83 mRNA (PMID 30619083)
- [bisphenol A co-treated with 4-nonylphenol co-treated with Diethylhexyl Phthalate] results in decreased expression of IFIT1 mRNA (PMID 30619083)
- [bisphenol A co-treated with 4-nonylphenol co-treated with Diethylhexyl Phthalate] results in decreased expression of IRF7 mRNA (PMID 30619083)
- [bisphenol A co-treated with 4-nonylphenol co-treated with Diethylhexyl Phthalate] affects the expression of KRT5 mRNA (PMID 30619083)
- [Diethylhexyl Phthalate co-treated with Linuron] results in increased expression of NR1I2 mRNA (PMID 22277248)
- [bisphenol A co-treated with 4-nonylphenol co-treated with Diethylhexyl Phthalate] affects the expression of ODC1 mRNA (PMID 30619083)
- [bisphenol A co-treated with 4-nonylphenol co-treated with Diethylhexyl Phthalate] affects the expression of PHGDH mRNA (PMID 30619083)
- [bisphenol A co-treated with 4-nonylphenol co-treated with Diethylhexyl Phthalate] affects the expression of RBMY2HP mRNA (PMID 30619083)
- [bisphenol A co-treated with 4-nonylphenol co-treated with Diethylhexyl Phthalate] results in decreased expression of RSAD2 mRNA (PMID 30619083)
- [bisphenol A co-treated with 4-nonylphenol co-treated with Diethylhexyl Phthalate] affects the expression of STAG3 mRNA (PMID 30619083)
- [bisphenol A co-treated with 4-nonylphenol co-treated with Diethylhexyl Phthalate] affects the expression of STAT1 mRNA (PMID 30619083)
- [Diethylhexyl Phthalate co-treated with Linuron] results in increased expression of SULT2A1 mRNA (PMID 22277248)
- [bisphenol A co-treated with 4-nonylphenol co-treated with Diethylhexyl Phthalate] results in increased expression of VTG1 mRNA (PMID 30619083)
